Compound: 1-Archaetidyl-1D-myo-inositol 3-phosphate
KEGG compound C20642
Also called: 1-Saturated archaetidyl-1D-myo-inositol 3-phosphate; Archaetidylinositol phosphate

Properties
Formula: C49H100O14P2
Exact mass: 974.6588
Mol weight: 975.26

Reactions
CDP-2,3-bis-(O-phytanyl)-sn-glycerol + 1D-myo-Inositol 3-phosphate <=> CMP + 1-Archaetidyl-1D-myo-inositol 3-phosphate (R10464, EC 2.7.8.39)

Cross-references
PubChem: 172232366
